Pathway: peptidoglycan biosynthesis
Organism: Rickettsia felis (strain ATCC VR-1525 / URRWXCal2) (Rickettsia azadi)

Class: Cell wall biogenesis

Member: D-alanine--D-alanine ligase, gene ddl (RF_1035), UniProt Q4UKP1, EC 6.3.2.4
  2 D-alanine + ATP = D-alanyl-D-alanine + ADP + phosphate + H(+) [RHEA:11224]
  Cofactors: Mg(2+), Mn(2+)
  Location: Cytoplasm
  Evidence for the pathway: by sequence model
Member: Phospho-N-acetylmuramoyl-pentapeptide-transferase, gene mraY (RF_0370), UniProt Q4UMI7, EC 2.7.8.13
  UDP-N-acetyl-alpha-D-muramoyl-L-alanyl-gamma-D-glutamyl-meso-2,6-diaminopimeloyl-D-alanyl-D-alanine + di-trans,octa-cis-undecaprenyl phosphate = di-trans,octa-cis-undecaprenyl diphospho-N-acetyl-alpha-D-muramoyl-L-alanyl-D-glutamyl-meso-2,6-diaminopimeloyl-D-alanyl-D-alanine + UMP [RHEA:28386]
  Cofactors: Mg(2+)
  Location: Cell inner membrane; Multi-pass membrane protein
  Evidence for the pathway: by sequence model
Member: Penicillin-binding protein 1A, gene mrcA (RF_1276), UniProt Q4UK08, EC 2.4.99.28, 3.4.16.4
  [GlcNAc-(1->4)-Mur2Ac(oyl-L-Ala-gamma-D-Glu-L-Lys-D-Ala-D-Ala)](n)-di-trans,octa-cis-undecaprenyl diphosphate + beta-D-GlcNAc-(1->4)-Mur2Ac(oyl-L-Ala-gamma-D-Glu-L-Lys-D-Ala-D-Ala)-di-trans,octa-cis-undecaprenyl diphosphate = [GlcNAc-(1->4)-Mur2Ac(oyl-L-Ala-gamma-D-Glu-L-Lys-D-Ala-D-Ala)](n+1)-di-trans,octa-cis-undecaprenyl diphosphate + di-trans,octa-cis-undecaprenyl diphosphate + H(+) [RHEA:23708]
  Preferential cleavage: (Ac)2-L-Lys-D-Ala-|-D-Ala. Also transpeptidation of peptidyl-alanyl moieties that are N-acyl substituents of D-alanine.
  Location: Cell inner membrane; Single-pass type II membrane protein
Member: UDP-N-acetylglucosamine 1-carboxyvinyltransferase, gene murA (RF_0945), UniProt Q4UKX7, EC 2.5.1.7
  phosphoenolpyruvate + UDP-N-acetyl-alpha-D-glucosamine = UDP-N-acetyl-3-O-(1-carboxyvinyl)-alpha-D-glucosamine + phosphate [RHEA:18681]
  Location: Cytoplasm
  Function: Cell wall formation. Adds enolpyruvyl to UDP-N-acetylglucosamine.
  Evidence for the pathway: by sequence model
Member: UDP-N-acetylenolpyruvoylglucosamine reductase, gene murB (RF_1036), UniProt Q4UKP0, EC 1.3.1.98
  UDP-N-acetyl-alpha-D-muramate + NADP(+) = UDP-N-acetyl-3-O-(1-carboxyvinyl)-alpha-D-glucosamine + NADPH + H(+) [RHEA:12248]
  Cofactors: FAD
  Location: Cytoplasm
  Evidence for the pathway: by sequence model
Member: UDP-N-acetylmuramate--L-alanine ligase, gene murC (RF_1037), UniProt Q4UKN9, EC 6.3.2.8
  UDP-N-acetyl-alpha-D-muramate + L-alanine + ATP = UDP-N-acetyl-alpha-D-muramoyl-L-alanine + ADP + phosphate + H(+) [RHEA:23372]
  Location: Cytoplasm
  Evidence for the pathway: by sequence model
Member: UDP-N-acetylmuramoylalanine--D-glutamate ligase, gene murD (RF_0634), UniProt Q4ULT8, EC 6.3.2.9
  UDP-N-acetyl-alpha-D-muramoyl-L-alanine + D-glutamate + ATP = UDP-N-acetyl-alpha-D-muramoyl-L-alanyl-D-glutamate + ADP + phosphate + H(+) [RHEA:16429]
  Location: Cytoplasm
  Function: Cell wall formation. Catalyzes the addition of glutamate to the nucleotide precursor UDP-N-acetylmuramoyl-L-alanine (UMA).
  Evidence for the pathway: by sequence model
Member: UDP-N-acetylmuramoyl-L-alanyl-D-glutamate--2,6-diaminopimelate ligase, gene murE (RF_0368), UniProt Q4UMI9, EC 6.3.2.13
  UDP-N-acetyl-alpha-D-muramoyl-L-alanyl-D-glutamate + meso-2,6-diaminopimelate + ATP = UDP-N-acetyl-alpha-D-muramoyl-L-alanyl-gamma-D-glutamyl-meso-2,6-diaminopimelate + ADP + phosphate + H(+) [RHEA:23676]
  Cofactors: Mg(2+)
  Location: Cytoplasm
  Evidence for the pathway: by sequence model
Member: UDP-N-acetylglucosamine--N-acetylmuramyl-(pentapeptide) pyrophosphoryl-undecaprenol N-acetylglucosamine transferase, gene murG (RF_0636), UniProt Q4ULT6, EC 2.4.1.227
  di-trans,octa-cis-undecaprenyl diphospho-N-acetyl-alpha-D-muramoyl-L-alanyl-D-glutamyl-meso-2,6-diaminopimeloyl-D-alanyl-D-alanine + UDP-N-acetyl-alpha-D-glucosamine = di-trans,octa-cis-undecaprenyl diphospho-[N-acetyl-alpha-D-glucosaminyl-(1->4)]-N-acetyl-alpha-D-muramoyl-L-alanyl-D-glutamyl-meso-2,6-diaminopimeloyl-D-alanyl-D-alanine + UDP + H(+) [RHEA:31227]
  Location: Cell inner membrane; Peripheral membrane protein; Cytoplasmic side
  Function: Cell wall formation. Catalyzes the transfer of a GlcNAc subunit on undecaprenyl-pyrophosphoryl-MurNAc-pentapeptide (lipid intermediate I) to form undecaprenyl-pyrophosphoryl-MurNAc-(pentapeptide)GlcNAc (lipid intermediate II).
  Evidence for the pathway: by sequence model
